Reaction: (R)-carnitine (MNXM1105737) + (8Z,11Z)-eicosadienoyl-CoA (MNXM1371775) = CoA (MNXM727276) + 8Z,11Z-Eicosadienoylcarnitine (MNXM744520)
Mass and charge balanced.

The same reaction in each source database:
- BiGG: Coenzyme A + 8Z,11Z-Eicosadienoylcarnitine = L-Carnitine + 8Z,11Z-Eicosadienoyl Coenzyme A

Names: Carnitine O-Palmitoyltransferase; Carnitine O-Acetyltransferase

Source identifiers: BiGG HMR_2690, BiGG HMR_2692
MetaNetX MNXR158570
